Pathway: L-arginine biosynthesis
Organism: Escherichia coli O8 (strain IAI1)

Class: Amino-acid biosynthesis

Regulator: Arginine repressor, gene argR (ECIAI1_3379), UniProt B7M0U9
  Location: Cytoplasm
  Function: Regulates arginine biosynthesis genes.

Sub-pathway: L-ornithine from N(2)-acetyl-L-ornithine (linear)
Step 1 of 1: Acetylornithine deacetylase, gene argE (ECIAI1_4165), UniProt B7M711, EC 3.5.1.16
  N(2)-acetyl-L-ornithine + H2O = L-ornithine + acetate [RHEA:15941]
  Cofactors: Zn(2+), Co(2+), glutathione
  Location: Cytoplasm
  Evidence for the pathway: by sequence model

Sub-pathway: L-arginine from L-ornithine and carbamoyl phosphate
Step 1 of 3: Ornithine carbamoyltransferase, gene argI (ECIAI1_4485), UniProt B7M9L3, EC 2.1.3.3
  carbamoyl phosphate + L-ornithine = L-citrulline + phosphate + H(+) [RHEA:19513]
  Location: Cytoplasm
  Function: Reversibly catalyzes the transfer of the carbamoyl group from carbamoyl phosphate (CP) to the N(epsilon) atom of ornithine (ORN) to produce L-citrulline.
  Evidence for the pathway: by sequence model
Step 2 of 3: Argininosuccinate synthase, gene argG (ECIAI1_3321), UniProt B7M079, EC 6.3.4.5
  L-citrulline + L-aspartate + ATP = 2-(N(omega)-L-arginino)succinate + AMP + diphosphate + H(+) [RHEA:10932]
  Location: Cytoplasm
  Evidence for the pathway: by sequence model
Step 3 of 3: Argininosuccinate lyase, gene argH (ECIAI1_4168), UniProt B7M714, EC 4.3.2.1
  2-(N(omega)-L-arginino)succinate = fumarate + L-arginine [RHEA:24020]
  Location: Cytoplasm
  Evidence for the pathway: by sequence model

Sub-pathway: N(2)-acetyl-L-ornithine from L-glutamate
Step 2 of 4: Acetylglutamate kinase, gene argB (ECIAI1_4167), UniProt B7M713, EC 2.7.2.8
  N-acetyl-L-glutamate + ATP = N-acetyl-L-glutamyl 5-phosphate + ADP [RHEA:14629]
  Location: Cytoplasm
  Function: Catalyzes the ATP-dependent phosphorylation of N-acetyl-L-glutamate.
  Evidence for the pathway: by sequence model
